Target: MPG
Organism: Homo sapiens
Identifier: P29372
Protein name: DNA-3-methyladenine glycosylase

Regulation collected from pathway and interaction resources:
ATM (Serine-protein kinase ATM) activates MPG [REACH, SIGNOR, Sparser; PMID 25100205]
UBE2D1 (Ubiquitin-conjugating enzyme E2 D1) activates MPG [SIGNOR; PMID 25207814]
UBE2D3 (Ubiquitin-conjugating enzyme E2 D3) activates MPG [SIGNOR; PMID 25207814]
UBE2E1 (Ubiquitin-conjugating enzyme E2 E1) activates MPG [SIGNOR; PMID 25207814]
NR3C1 (Glucocorticoid receptor) induces transcription of MPG [ExTRI, NTNU.Curated; PMID 8756339]
SP1 (Transcription factor Sp1) induces transcription of MPG [RegNetwork, TRED, TRRUST, DoRothEA confidence A; PMID 10563836]
TFAP2A (Transcription factor AP-2-alpha) induces transcription of MPG [ExTRI, RegNetwork, TRED, TRRUST, DoRothEA confidence A; PMID 10563836]
Phosphorylation at Ser172 by ATM [REACH, SIGNOR, Sparser; PMID 25100205]
Binding partners, no direction known: HSD17B14 [HINT, IntAct; PMID 25910212, 25416956, 31515488]; PRNP [Lit-BM-17, SPIKE; PMID 18482256]; PRNP [Lit-BM-17, SPIKE; PMID 18482256]; RAD23A [HPRD, Lit-BM-17, SPIKE; PMID 10854423, 16713569]; RAD23B [HPRD, SPIKE; PMID 10854423, 16713569]

Intercellular roles and location: intracellular, transmembrane